Organogold Compounds
Mus musculus, Comparative Toxicogenomics Database, MeSH D050607

Interactions in context:
- [BAX co-treated with BAK1] results in increased susceptibility to Organogold Compounds (PMID 21172426)
